BMX (Homo sapiens): relations recorded in Comparative Toxicogenomics Database
This database curates links between chemicals and genes. Its gene-to-gene pairs are inferred by rule, often only because both genes are linked to the same chemical, so the cited papers may not show a direct effect.

BMX changes the state of AHR [PMID 21861773]; CYP1A1 [PMID 21861773].
BMX is affected by (-)-epigallocatechin 3-gallate [PMID 31195006]; 17beta-estradiol [PMID 22217510]; 2,3,7,8-tetrachlorodibenzodioxine [PMID 23152189]; CGP 52608 [PMID 28238834]; Copper [PMID 20931265]; Vanadium [PMID 19000753]; all-trans-retinoic acid [PMID 33167477]; cadmium atom [PMID 31738976]; cobalt dichloride [PMID 19320972]; copper(II) sulfate [PMID 19549813]; cyclosporin A [PMID 27989131]; norethisterone acetate [PMID 22217510]; paracetamol [PMID 26690555, 33387578]; ponatinib [PMID 19878872]; thiosemicarbazone [PMID 20931265]; valproic acid [PMID 29154799].
BMX is in a complex with RORA.